OptFlux repository model iOD907: Arginine and proline metabolism and Cysteine and methionine metabolism and Glutathione metabolism and beta-Alanine metabolism
Organism: Kluyveromyces lactis NRRL Y-1140
1 reaction and 2 genes.

reaction | equation | compartment | EC | gene rule | PMID
01065: R02869 C3 (S-Adenosylmethioninamine+Spermidine=>5'-Methylthioadenosine+Spermine+H+) | C01137 S-Adenosylmethioninamine + C00315 Spermidine => C00170 5'-Methylthioadenosine + C00750 Spermine + C00080 H+ | cytoplasmic | 2.5.1.16, 2.5.1.22 | SPE3_KLULA_KLLA0B09372g or SPE4_KLULA_KLLA0D17094g | -